The central enzymes of the Asp-derived amino-acid pathway in chloroplasts and allosteric regulation
Understanding the regulation of aspartate metabolism using a model based on measured kinetic parameters. Gilles Curien, et al. Mol Syst Biol. 2009;5:271-271. PMC2694679, F1

The central enzymes of the Asp-derived amino-acid pathway in chloroplasts and allosteric regulation. (A) The amino acids Lys, Met, Thr and Ile, and the methylating agent AdoMet are synthesized from aspartate. Simple and double arrows indicate reactions treated as irreversible and reversible, respectively. Enzyme names are indicated in italics. (B) Regulatory map of the Asp-derived amino-acid pathway in Arabidopsis leaf mesophyll cell. The 13 enzymes constituting the core of the system are co-expressed in Arabidopsis mesophyll cell chloroplasts. Isoforms exist for monofunctional AKs (AK1, AK2), bifunctional AKs (AKI–HSDH I and AKII–HSDH II) and DHDPS (DHDPS1 and 2). AK3 and TS2 are not expressed in mesophyll cell chloroplasts (see ). Genes for ASADH, HSK, CGS and allosteric TD are present as single copies in the Arabidopsis genome. Enzymes shown against a white background are non-allosteric, and those with a yellow background are allosteric. Bifunctional AK–HSDH proteins are symbolized with a linker between the two domains. Continuous lines symbolize interactions of high apparent affinity, and broken lines symbolize interactions of low apparent affinity. Boxed metabolites appear explicitly in the enzyme equation models. Other metabolite concentrations were taken into account but are subsumed in the apparent rate constants (see ).
